# Methyl isobutyl ketone (NF)
KEGG drug D04989

## Properties
Formula: C6H12O
Exact mass: 100.0888
Mol weight: 100.1589

## Efficacy
Pharmaceutic aid (alcohol denaturant)

## Comment
Same as: C19263

## Cross-references
CAS: 108-10-1
PubChem: 47206719
ChEBI: 82344
LigandBox: D04989
NIKKAJI: J2.861D
